Retinaldehyde
Danio rerio, Comparative Toxicogenomics Database, MeSH D012172

Interactions in context:
- retinylamine inhibits the reaction [RPE65 protein results in increased chemical synthesis of Retinaldehyde] (PMID 17868371)
- RPE65 protein mutant form results in decreased chemical synthesis of Retinaldehyde (PMID 17868371)
- RPE65 protein results in increased chemical synthesis of Retinaldehyde (PMID 17868371)
